Organism: Rickettsia bellii (strain OSU 85-389)

Member: Bifunctional protein FolD, gene folD (A1I_03740), UniProt A8GW74, EC 1.5.1.5, 3.5.4.9
  (6R)-5,10-methylene-5,6,7,8-tetrahydrofolate + NADP(+) = (6R)-5,10-methenyltetrahydrofolate + NADPH [RHEA:22812]
  (6R)-5,10-methenyltetrahydrofolate + H2O = (6R)-10-formyltetrahydrofolate + H(+) [RHEA:23700]
  Evidence for the pathway: by sequence model
Member: Probable serine hydroxymethyltransferase, gene glyA (A1I_00320), UniProt A8GUH4, EC 2.1.2.1
  (6R)-5,10-methylene-5,6,7,8-tetrahydrofolate + glycine + H2O = (6S)-5,6,7,8-tetrahydrofolate + L-serine [RHEA:15481]
  Cofactors: pyridoxal 5'-phosphate
  Location: Cytoplasm
  Function: Catalyzes the reversible interconversion of serine and glycine with tetrahydrofolate (THF) serving as the one-carbon carrier. This reaction serves as the major source of one-carbon groups required for the biosynthesis of purines, thymidylate, methionine, and other important biomolecules.
  Evidence for the pathway: by sequence model

Pathway: tetrahydrofolate interconversion (one-carbon metabolism) in Rickettsia bellii (strain OSU 85-389).
